MNXR102664: PI345P3P 16 0 18 1

Reaction: Phosphatidylinositol 4,5-bisphosphate (homo sapiens, C16:0, C18:1) + phosphate = Pail345p hs 16 0 18 1 + H2O
Not balanced or not checked.
Compounds:
- Phosphatidylinositol 4,5-bisphosphate (homo sapiens, C16:0, C18:1) (MNXM146602; biggM:pail45p_hs_16_0_18_1)
- phosphate (MNXM9; chebi:43474), HO4P, charge -2, SMILES [H]OP(=O)([O-])[O-]
- Pail345p hs 16 0 18 1 (MNXM147546; biggM:pail345p_hs_16_0_18_1)
- H2O (WATER; mnx:WATER), H2O, charge 0, SMILES [H]O[H]

The same reaction in each source database:
- BiGG PI345P3P_16_0_18_1 (PI345P3P 16 0 18 1): Phosphate + Phosphatidylinositol 4,5-bisphosphate (homo sapiens, C16:0, C18:1) = H2O H2O + Pail345p hs 16 0 18 1[c]
